Pathway figure: Icariin attenuates thioacetamide-induced bone loss via the RANKL-p38/ERK-NFAT signaling pathway
Paper: Icariin attenuates thioacetamide-induced bone loss via the RANKL-p38/ERK-NFAT signaling pathway. Linyan Cheng, et al. Mol Med Rep. 2022 Apr;25(4):126. PMC8864607, F8
Possible Homo sapiens genes, matched automatically to the figure's text: NFKBIA, RELA, SYT1, GORASP1, WNK1, CD40, ARHGEF7, ASCC1, H3P40, TNFSF11, TNFRSF11A, TRAF6, MAPK8, MAPK9, MAPK10, CRK, MAPK14, MAPK1, AIMP2, GRAP2, AHSA1, POLDIP2, MAPK11, MAPK12, MAPK13, EPHB2, MAPK3, NFATC1, FOS

Caption: Mechanism of ICA against TAA-induced osteoclast formation. ICA inhibited TAA-induced osteoclast formation by inhibiting activation of RANK and RANKL, phosphorylation of p38 and ERK and transcription of c-Fos and NFATc1. ICA, icariin; NFATc1, nuclear factor of activated T cells 1; RANK, receptor activator of nuclear factor κB; RANKL, receptor activator of nuclear factor κ-Β ligand; TAA, thioacetamide.
